anthraniloyl-CoA:3-oxodecanoate C-anthraniloyltransferase (decarboxylating)
KEGG reaction R10589

Equation:
3-Oxodecanoate + Anthraniloyl-CoA <=> CoA + 2-Heptyl-4(1H)-quinolone + CO2 + H2O

Compounds:
- H2O (C00001, H2O)
- CoA (C00010, C21H36N7O16P3S)
- CO2 (C00011, CO2)
- Anthraniloyl-CoA (C02247, C28H41N8O17P3S)
- 2-Heptyl-4(1H)-quinolone (C20643, C16H21NO)
- 3-Oxodecanoate (C20714, C10H18O3)

Substrate-product pairs:
- CoA / Anthraniloyl-CoA (RC00004)

Enzymes:
- 2-heptyl-4(1H)-quinolone synthase (EC 2.3.1.230)

Orthologs:
- 2-heptyl-4(1H)-quinolone synthase subunit PqsB (pqsB, K18001)
- 2-heptyl-4(1H)-quinolone synthase subunit PqsC (pqsC, K18002)

Comment:
- multi-step reaction

Cross-references:
- RHEA: 50399
